Type: small molecule
Organism: Homo sapiens

Targets:
[this small molecule] up-regulates the quantity of dopamine (small molecule) as its precursor. NBK536726

Regulator: L-dopa
Identifier: CHEBI:15765